# AgaR regulon

Organism: Shewanella sp MR-7
Source: RegPrecise 3
Regulator type: Transcription factor
Regulation mode: repressor
Size: 8 genes in 2 operons
Method: comparative genomics reconstruction; positions are relative to the first gene's start codon

Regulated operons:
- omp_aga. Site: GAAACTTTTTGAAAG at -157 (score 6.1). Genes: omp_aga (Shewmr7_2604): TonB-dependent receptor possibly related to N-acetylgalactosamine uptake through the outer membrane.
- agaR-agaO-agaZ-agaS-agaK-agaA-II-agaP. Site: GAAAGTGTTTGAAAG at -71 (score 6). Genes: agaR (Shewmr7_2603): Transcriptional repressor of N-acetylgalactosamine utilization, DeoR family; agaO (Shewmr7_2602): Secreted alpha-N-acetylgalactosaminidase (EC 3.2.1.49), GH109 family; agaZ (Shewmr7_2601): Tagatose-6-phosphate kinase (EC 2.7.1.144); agaS (Shewmr7_2600): Galactosamine-6-phosphate isomerase (EC 5.3.1.-); agaK (Shewmr7_2599): N-acetylgalactosamine kinase, ROK-type (EC 2.7.1.157); agaA-II (Shewmr7_2598): N-acetylgalactosamine-6-phosphate deacetylase, alternative (EC 3.5.1.25); agaP (Shewmr7_2597): Predicted N-acetylgalactosamine permease, GGP family.

Biological process: N-acetylgalactosamine utilization
Effector: N-acetylgalactosamine-6-phosphate; Galactosamine-6-phosphate
Regulator family: DeoR
Regulator locus tag: Shewmr7_2603
Regulog: AgaR - Shewanellaceae
